Organism: Bos taurus
Type: enzyme
EC: 3.4.21.27
General function: Involved in heparin binding
Specific function: Factor XI triggers the middle phase of the intrinsic pathway of blood coagulation by activating factor IX.

Reactions
Coagulation factor IX => Coagulation factor IXa

Pathways
Coagulation (SMP0119377)

Associated metabolites
Heparin

Protein: Coagulation factor XI (gene F11, UniProt Q5NTB3, BMDBP00232)